A compound

## Properties
Formula: H2
Exact mass: 2.0157
Mol weight: 2.02

## Reactions
2 Reduced ferredoxin + 2 H+ <=> this compound + 2 Oxidized ferredoxin (R00019, EC 1.12.7.2, 1.12.99.-)
2 e- + 2 H+ <=> this compound (R00067, EC 1.18.6.1)
this compound + NAD+ <=> NADH + H+ (R00700, EC 1.12.1.2, 1.12.1.5)
Menaquinone + this compound <=> Menaquinol (R02965, EC 1.12.5.1)
Coenzyme F420 + this compound <=> Reduced coenzyme F420 (R03025, EC 1.12.98.1)
2 Ferricytochrome c3 + this compound <=> 2 Ferrocytochrome c3 + 2 H+ (R04015, EC 1.12.2.1)
5,10-Methenyltetrahydromethanopterin + this compound <=> 5,10-Methylenetetrahydromethanopterin + H+ (R04455, EC 1.12.98.2)
16 ATP + Nitrogen + 8 Reduced ferredoxin + 8 H+ + 16 H2O <=> 16 Orthophosphate + 16 ADP + 8 Oxidized ferredoxin + 2 Ammonia + this compound (R05185, EC 1.18.6.1)
16 ATP + Nitrogen + 4 Reduced flavodoxin + 16 H2O <=> 16 Orthophosphate + 16 ADP + 4 Oxidized flavodoxin + 2 Ammonia + this compound (R05186, EC 1.19.6.1)
this compound + NADP+ <=> NADPH + H+ (R07181, EC 1.12.1.3, 1.12.1.5)
this compound + Acceptor <=> Reduced acceptor (R07182, EC 1.12.99.6)
Methanophenazine + this compound <=> Dihydromethanophenazine (R09095, EC 1.12.98.3, 1.12.2.-)
2 this compound + NAD+ + 2 Oxidized ferredoxin <=> 5 H+ + NADH + 2 Reduced ferredoxin (R09508, EC 1.12.1.4)
this compound + Polysulfide(n) <=> Hydrogen sulfide + Polysulfide(n-1) (R10390, EC 1.12.98.4)
Coenzyme B + Coenzyme M + 2 Reduced ferredoxin + 2 H+ <=> Coenzyme M 7-mercaptoheptanoylthreonine-phosphate heterodisulfide + 2 Oxidized ferredoxin + 2 this compound (R11943, EC 1.8.98.5)
12 Reduced ferredoxin + 12 H+ + Nitrogen + 40 ATP + 40 H2O <=> 12 Oxidized ferredoxin + 3 this compound + 2 Ammonia + 40 ADP + 40 Orthophosphate (R12084, EC 1.18.6.2)
CO2 + this compound <=> Formate (R12754, EC 1.17.98.5, 1.17.98.-)

## Pathways
Two-component system (map02020)
Carbohydrate digestion and absorption (map04973)
Protein digestion and absorption (map04974)

This compound is Hydrogen.
KEGG compound C00282
Also called: H2

## Cross-references
CAS: 1333-74-0
PubChem: 3577
ChEBI: 18276
J-GLOBAL: J44.429D
